ADCY6 (Homo sapiens): relations recorded in Recon X
The pairs below are inferred automatically from reactions and complexes. Any citations are for those, not for the pair itself.

ADCY6 catalyses a step that follows the step catalysed by NME1 [PMID 1427768, 7860067, 7959689, 8076676, 10481931, 11299302 and 7 more]; NME1-NME2 [PMID 1427768, 7860067, 7959689, 8076676, 10481931, 11299302 and 7 more]; NME2 [PMID 1427768, 7860067, 7959689, 8076676, 10481931, 11299302 and 7 more]; NME3 [PMID 1427768, 7860067, 7959689, 8076676, 10481931, 11299302 and 7 more]; NME4 [PMID 1427768, 7860067, 7959689, 8076676, 10481931, 11299302 and 7 more]; NME5 [PMID 1427768, 7860067, 7959689, 8076676, 10481931, 11299302 and 7 more]; NME6 [PMID 1427768, 7860067, 7959689, 8076676, 10481931, 11299302 and 7 more]; NME7 [PMID 1427768, 7860067, 7959689, 8076676, 10481931, 11299302 and 7 more]; NUDT2 [PMID 1427768, 7767787, 7860067, 7959689, 8076676, 9479504 and 9 more]; PKLR [PMID 1427768, 1677768, 1896471, 2001286, 2040271, 2114169 and 40 more]; PKM [PMID 1427768, 1677768, 1854723, 1896471, 2001286, 2040271 and 41 more]; SGPL1 [PMID 1459, 1427768, 7860067, 7959689, 8076676, 8132483 and 11 more]; SLC25A19 [PMID 1427768, 7860067, 7959689, 8076676, 10481931, 11226231 and 8 more]; SLC25A4 [PMID 1427768, 1677768, 2001286, 2114169, 2648994, 3104109 and 39 more]; TMEM54 [PMID 1427768, 7860067, 7959689, 8076676, 10481931, 11299302 and 7 more].
ADCY6 catalyses a step that precedes the step catalysed by ABCC4 [PMID 1427768, 7860067, 7959689, 8076676, 10481931, 11299302 and 12 more]; PDE10A [PMID 1427768, 1677768, 2001286, 2114169, 3104109, 6328915 and 60 more]; PDE11A [PMID 1427768, 1677768, 2001286, 2114169, 3104109, 6328915 and 60 more]; PDE1B [PMID 1427768, 1677768, 2001286, 2114169, 3104109, 6328915 and 60 more]; PDE1C [PMID 1427768, 1677768, 2001286, 2114169, 3104109, 6328915 and 60 more]; PDE3A [PMID 1427768, 1677768, 2001286, 2114169, 3104109, 6328915 and 60 more]; PDE4A [PMID 1427768, 1677768, 2001286, 2114169, 3104109, 6328915 and 60 more]; PDE4B [PMID 1427768, 1677768, 2001286, 2114169, 3104109, 6328915 and 60 more]; PDE4D [PMID 1427768, 1677768, 2001286, 2114169, 3104109, 6328915 and 60 more]; PDE7B [PMID 1427768, 1677768, 2001286, 2114169, 3104109, 6328915 and 60 more]; PDE8B [PMID 1427768, 1677768, 2001286, 2114169, 3104109, 6328915 and 60 more].
ADCY6 controls consumption of ATP(4-) [PMID 1427768, 1677768, 2001286, 2114169, 3104109, 6328915 and 32 more].
ADCY6 controls production of 3',5'-cyclic AMP(1-) [PMID 1427768, 1677768, 2001286, 2114169, 3104109, 6328915 and 32 more].